Relations of Homo sapiens CD300LD-AS1 in Comparative Toxicogenomics Database, through Pathway Commons

CD300LD-AS1 is affected by aflatoxin B1 [PMID 27153756]; benzo[a]pyrene [PMID 27901495].